RHEA:20309: catalase peroxidase (part 1 of 2)

Enzyme classification: EC 1.11.1.21, catalase peroxidase; EC 1.11.1.6, catalase
Equation: 2 H2O2 = O2 + 2 H2O
Left side:
- 2 x H2O2 [hydrogen peroxide]: CHEBI:16240; formula H2O2, charge 0; SMILES OO
Right side:
- O2 [dioxygen]: CHEBI:15379; formula O2, charge 0; SMILES O=O
- 2 x H2O [water]: CHEBI:15377; formula H2O, charge 0; SMILES O
Reaction SMILES (left to right): [H]OO[H].[H]OO[H]>>O=O.[H]O[H].[H]O[H]
Status: approved, chemically balanced.
Gene Ontology function: GO:0004096 catalase activity
Cross-references: EcoCyc CATAL-RXN; MetaCyc CATAL-RXN; Reactome R-HSA-1222704.2; Reactome R-HSA-76031.3; KEGG R00009
Specific form of: AH2 + H2O2 = A + 2 H2O (RHEA:30275)

Enzymes curated in Swiss-Prot (493 proteins, 416 organisms):
- Aspergillus oryzae (strain ATCC 42149 / RIB 40) (Yellow koji mold): katG, Catalase-peroxidase (Q2TW34; by sequence model); catB, Catalase B (Q877A8; physiological direction left-to-right; experimental; PMID:16233832)
- Bacillus subtilis: CatBsu, Manganese catalase (A0A7R7ZDZ6; experimental; PMID:33737179)
- Bacillus subtilis (strain 168): katA, Vegetative catalase (P26901; experimental; PMID:8180695); katE, Catalase-2 (P42234; by sequence model); ydbD, Manganese catalase (P80878; by similarity); katX, Catalase X (P94377; by sequence model)
- Bos taurus (Bovine): CAT, Catalase (P00432; experimental; PMID:10691967)
- Caenorhabditis elegans: ctl-1, Catalase-2 (O61235; experimental; PMID:14996832); ctl-2, Peroxisomal catalase 1 (Q27487; experimental; PMID:10691967, PMID:14996832)
- Chromobacterium violaceum (strain ATCC 12472 / DSM 30191 / JCM 1249 / CCUG 213 / NBRC 12614 / NCIMB 9131 / NCTC 9757 / MK): vioB, 2-imino-3-(indol-3-yl)propanoate dimerase (Q9S3V0; experimental; PMID:17176066, PMID:17925955)
- Comamonas terrigena: Catalase-1 (P83657; experimental; PMID:12094731, PMID:15177292)
- Dictyostelium discoideum (Social amoeba): catA, Catalase-A (O77229; by sequence model); catB, Catalase-B (Q55DH8; experimental; PMID:11004503)
- Homo sapiens (Human): CAT, Catalase (P04040; experimental; PMID:7882369)
- Lactiplantibacillus plantarum (Lactobacillus plantarum): Manganese catalase (P60355; experimental; PMID:12631270)
- Lentzea aerocolonigenes (Lechevalieria aerocolonigenes) (Saccharothrix aerocolonigenes): rebD, Dichlorochromopyrrolate synthase (Q8KHV6; experimental; PMID:16313168)
- Mycobacterium tuberculosis (strain ATCC 25618 / H37Rv): katG, Catalase-peroxidase (P9WIE5; experimental; PMID:18178143, PMID:9006925)
- Nesocodon mauritianus (Blue Mauritius bellflower) (Wahlenbergia mauritiana): NEC2, Ferritin-like catalase Nec2 (P0DO51; physiological direction left-to-right; experimental; PMID:35074876)
- Neurospora crassa (strain ATCC 24698 / 74-OR23-1A / CBS 708.71 / DSM 1257 / FGSC 987): katG, Catalase-peroxidase (Q8X182; by sequence model); cat-1, Catalase-1 (Q9C168; experimental; PMID:11728803, PMID:12160934); cat-3, Catalase-3 (Q9C169; experimental; PMID:12160934)
- Oryza sativa subsp. japonica (Rice): CATB, Catalase isozyme B (Q0D9C4; experimental; PMID:21979082); CATA, Catalase isozyme A (Q0E4K1; experimental; PMID:21979082); CATC, Catalase isozyme C (Q10S82; experimental; PMID:21979082, PMID:29581216)
- Pseudomonas aeruginosa (strain ATCC 15692 / DSM 22644 / CIP 104116 / JCM 14847 / LMG 12228 / 1C / PRS 101 / PAO1): katA, Catalase A (O52762; experimental; PMID:10368148); katB, Catalase (Q59635; by sequence model); katE, Catalase HPII (Q9I1W8; by sequence model)
- Pyricularia oryzae (strain 70-15 / ATCC MYA-4617 / FGSC 8958) (Rice blast fungus) (Magnaporthe oryzae): KATG2, Catalase-peroxidase 2 (A4QUT2; by sequence model); katG1, Catalase-peroxidase 1 (A4R5S9; experimental; PMID:19000033)
- Acaryochloris marina (strain MBIC 11017): katG, Catalase-peroxidase (B0C4G1; by sequence model)
- Acidiphilium cryptum (strain JF-5): katG, Catalase-peroxidase (A5FZM1; by sequence model)
- Acidobacterium capsulatum (strain ATCC 51196 / DSM 11244 / BCRC 80197 / JCM 7670 / NBRC 15755 / NCIMB 13165 / 161): katG, Catalase-peroxidase (C1F960; by sequence model)
- Acinetobacter baumannii (strain AB0057): katG, Catalase-peroxidase (B7I4D5; by sequence model)
- Acinetobacter baumannii (strain AB307-0294): katG, Catalase-peroxidase (B7H0U3; by sequence model)
- Acinetobacter baumannii (strain ACICU): katG, Catalase-peroxidase (B2I352; by sequence model)
- Acinetobacter baumannii (strain ATCC 17978 / DSM 105126 / CIP 53.77 / LMG 1025 / NCDC KC755 / 5377): katG, Catalase-peroxidase (A3M1S3; by sequence model)
- Acinetobacter baumannii (strain AYE): katG, Catalase-peroxidase (B0V4K1; by sequence model)
- Aeromonas salmonicida (strain A449): katG, Catalase-peroxidase (A4SS04; by sequence model)
- Agrobacterium fabrum (strain C58 / ATCC 33970) (Agrobacterium tumefaciens (strain C58)): katG, Catalase-peroxidase (Q7CVH1; curator inference; PMID:15033242, PMID:15321665)
- Agrobacterium tumefaciens: katG, Catalase-peroxidase (Q9R708; curator inference; PMID:11722732)
- Ajellomyces capsulatus (Darling's disease fungus) (Histoplasma capsulatum): CATB, Catalase B (Q9Y7C2; by sequence model)
- Aliarcobacter butzleri (strain RM4018) (Arcobacter butzleri): katG, Catalase-peroxidase (A8EV24; by sequence model)
- Aliivibrio fischeri (strain ATCC 700601 / ES114) (Vibrio fischeri): katA, Catalase (O68146; by sequence model)
- Alkalihalophilus pseudofirmus (strain ATCC BAA-2126 / JCM 17055 / OF4) (Bacillus pseudofirmus): katE, Catalase (P30266; by sequence model)
- Alkalilimnicola ehrlichii (strain ATCC BAA-1101 / DSM 17681 / MLHE-1): katG, Catalase-peroxidase (Q0A8G6; by sequence model)
- Alkaliphilus metalliredigens (strain QYMF): katG1, Catalase-peroxidase 1 (A6TNI2; by sequence model); katG2, Catalase-peroxidase 2 (A6TV07)
- Alteromonas mediterranea (strain DSM 17117 / CIP 110805 / LMG 28347 / Deep ecotype): katG, Catalase-peroxidase (B4RW28; by sequence model)
- Arabidopsis thaliana (Mouse-ear cress): CAT2, Catalase-2 (P25819; by sequence model); CAT3, Catalase-3 (Q42547); CAT1, Catalase-1 (Q96528; by sequence model)
- Archaeoglobus fulgidus (strain ATCC 49558 / DSM 4304 / JCM 9628 / NBRC 100126 / VC-16): katG, Catalase-peroxidase (O28050; by sequence model)
- Ascaris suum (Pig roundworm) (Ascaris lumbricoides): CAT, Catalase (P90682; by sequence model)
- Aspergillus clavatus (strain ATCC 1007 / CBS 513.65 / DSM 816 / NCTC 3887 / NRRL 1 / QM 1276 / 107): katG, Catalase-peroxidase (A1C8R3; by sequence model)
- Aspergillus fischeri (strain ATCC 1020 / DSM 3700 / CBS 544.65 / FGSC A1164 / JCM 1740 / NRRL 181 / WB 181) (Neosartorya fischeri): katG, Catalase-peroxidase (A1DAL6; by sequence model)
- Aspergillus fumigatus (strain ATCC MYA-4609 / CBS 101355 / FGSC A1100 / Af293) (Neosartorya fumigata): catA, Catalase A (P78574; by sequence model); katG, Catalase-peroxidase (Q7Z7W6; by sequence model); catB, Catalase B (Q92405; by sequence model)
- Aspergillus fumigatus (strain CBS 144.89 / FGSC A1163 / CEA10) (Neosartorya fumigata): katG, Catalase-peroxidase (B0YAK0; by sequence model)
- Aspergillus nidulans (strain FGSC A4 / ATCC 38163 / CBS 112.46 / NRRL 194 / M139) (Emericella nidulans): catA, Catalase A (P55305; by sequence model); catB, Catalase B (P78619; by sequence model); katG, Catalase-peroxidase (Q96VT4; by sequence model)
- Aspergillus niger: catR, Catalase R (P55303; by sequence model)
- Aspergillus niger (strain ATCC MYA-4892 / CBS 513.88 / FGSC A1513): katG, Catalase-peroxidase (A2Q7T1; by sequence model)
- Aspergillus terreus (strain NIH 2624 / FGSC A1156): katG, Catalase-peroxidase (Q0CD12; by sequence model)
- Avicennia marina (Grey mangrove) (Sceura marina): Catalase (Q9AXH0; by sequence model)
- Azoarcus olearius: katG, Catalase-peroxidase (A1K9V0; by sequence model)
- Azorhizobium caulinodans (strain ATCC 43989 / DSM 5975 / JCM 20966 / LMG 6465 / NBRC 14845 / NCIMB 13405 / ORS 571): katG, Catalase-peroxidase (A8IHK8; by sequence model)
- Bacteroides fragilis (strain YCH46): katA, Catalase (P45737; by sequence model)
- Beijerinckia indica subsp. indica (strain ATCC 9039 / DSM 1715 / NCIMB 8712): katG, Catalase-peroxidase (B2II34; by sequence model)
- Blumeria hordei (Barley powdery mildew) (Blumeria graminis f. sp. hordei): katG, Catalase-peroxidase (Q8X1N3; by sequence model); CAT1, Catalase (Q8X1P0; by sequence model)
- Bordetella avium (strain 197N): katG, Catalase-peroxidase (Q2KTI4; by sequence model)
- Bordetella bronchiseptica (strain ATCC BAA-588 / NCTC 13252 / RB50) (Alcaligenes bronchisepticus): katA, Catalase (P0A324; by sequence model)
- Bordetella parapertussis (strain 12822 / ATCC BAA-587 / NCTC 13253): katA, Catalase (P0A325; by sequence model)
- Bordetella pertussis (strain Tohama I / ATCC BAA-589 / NCTC 13251): katA, Catalase (P0A323; by sequence model)
- Botrytis cinerea (Noble rot fungus) (Botryotinia fuckeliana): catA, Catalase A (P55304; by sequence model)
- Bradyrhizobium diazoefficiens (strain JCM 10833 / BCRC 13528 / IAM 13628 / NBRC 14792 / USDA 110): katG, Catalase-peroxidase (Q89WB4; by sequence model)
- Bradyrhizobium sp. (strain BTAi1 / ATCC BAA-1182): katG, Catalase-peroxidase (A5EQ55; by sequence model)
- Bradyrhizobium sp. (strain ORS 278): katG, Catalase-peroxidase (A4YNR8; by sequence model)
- Brucella abortus biovar 1 (strain 9-941): katA, Catalase (P0A327)
- Brucella melitensis biotype 1 (strain ATCC 23456 / CCUG 17765 / NCTC 10094 / 16M): katA, Catalase (P0A326)
- Brucella suis biovar 1 (strain 1330): katA, Catalase (Q8FWU0)
- Burkholderia ambifaria (strain ATCC BAA-244 / DSM 16087 / CCUG 44356 / LMG 19182 / AMMD) (Burkholderia cepacia (strain AMMD)): katG2, Catalase-peroxidase 2 (Q0B385; by sequence model); katG1, Catalase-peroxidase 1 (Q0BI48; by sequence model)
- Burkholderia ambifaria (strain MC40-6): katG1, Catalase-peroxidase 1 (B1YTH4; by sequence model); katG2, Catalase-peroxidase 2 (B1Z5M2; by sequence model)
- Burkholderia cenocepacia (strain ATCC BAA-245 / DSM 16553 / LMG 16656 / NCTC 13227 / J2315 / CF5610) (Burkholderia cepacia (strain J2315)): katG1, Catalase-peroxidase 1 (B4EE21; by sequence model); katG2, Catalase-peroxidase 2 (Q4F6N6; by sequence model)
- Burkholderia cenocepacia (strain HI2424): katG2, Catalase-peroxidase 2 (A0B2Q6; by sequence model); katG1, Catalase-peroxidase 1 (A0K4Q2; by sequence model)
- Burkholderia cepacia (Pseudomonas cepacia): katG, Catalase-peroxidase (Q9AP06; by sequence model)
- Burkholderia lata (strain ATCC 17760 / DSM 23089 / LMG 22485 / NCIMB 9086 / R18194 / 383): katG, Catalase-peroxidase (Q39JF1; by sequence model)
- Burkholderia mallei (strain ATCC 23344): katG, Catalase-peroxidase (Q62H74; by sequence model)
- Burkholderia mallei (strain NCTC 10229): katG, Catalase-peroxidase (A2S5D5; by sequence model)
- Burkholderia mallei (strain NCTC 10247): katG, Catalase-peroxidase (A3MPB8; by sequence model)
- Burkholderia mallei (strain SAVP1): katG, Catalase-peroxidase (A1V0A6; by sequence model)
- Burkholderia multivorans (strain ATCC 17616 / 249): katG, Catalase-peroxidase (A9AGE5; by sequence model)
- Burkholderia orbicola (strain AU 1054): katG2, Catalase-peroxidase 2 (Q1BQP0; by sequence model); katG1, Catalase-peroxidase 1 (Q1BYZ9; by sequence model)
- Burkholderia orbicola (strain MC0-3): katG1, Catalase-peroxidase 1 (B1JVZ2; by sequence model); katG2, Catalase-peroxidase 2 (B1K6I9; by sequence model)
- Burkholderia pseudomallei (strain 1106a): katG, Catalase-peroxidase (A3NZ22; by sequence model)
- Burkholderia pseudomallei (strain 1710b): katG, Catalase-peroxidase (Q3JNW6; by sequence model)
- Burkholderia pseudomallei (strain 668): katG, Catalase-peroxidase (A3NDB2; by sequence model)
- Burkholderia pseudomallei (strain K96243): katG, Catalase-peroxidase (Q939D2; by sequence model)
- Burkholderia thailandensis (strain ATCC 700388 / DSM 13276 / CCUG 48851 / CIP 106301 / E264): katG, Catalase-peroxidase (Q2SZ20; by sequence model)
- Burkholderia vietnamiensis (strain G4 / LMG 22486) (Burkholderia cepacia (strain R1808)): katG1, Catalase-peroxidase 1 (A4JBP6; by sequence model); katG2, Catalase-peroxidase 2 (A4JPG0; by sequence model)
- Callithrix jacchus (White-tufted-ear marmoset) (Simia Jacchus): CAT, Catalase (Q2I6W4; by sequence model)
- Campylobacter jejuni subsp. jejuni serotype O:2 (strain ATCC 700819 / NCTC 11168): katA, Catalase (Q59296)
- Candida albicans (strain SC5314 / ATCC MYA-2876) (Yeast): CAT1, Peroxisomal catalase (O13289; by sequence model)
- Candida boidinii (Yeast): CTA1, Peroxisomal catalase (Q96VB8; by sequence model)
- Candida tropicalis (Yeast): POX9, Peroxisomal catalase (P07820; by sequence model)
- Canis lupus familiaris (Dog) (Canis familiaris): CAT, Catalase (O97492; by sequence model)
- Capsicum annuum (Capsicum pepper): CAT, Catalase (Q9M5L6; by sequence model)
- Caulobacter sp. (strain K31): katG, Catalase-peroxidase (B0SX45; by sequence model)
- Caulobacter vibrioides (strain ATCC 19089 / CIP 103742 / CB 15) (Caulobacter crescentus): katG, Catalase-peroxidase (O31066; by sequence model)
- Cavia porcellus (Guinea pig): CAT, Catalase (Q64405; by sequence model)
- Cellvibrio japonicus (strain Ueda107) (Pseudomonas fluorescens subsp. cellulosa): katG1, Catalase-peroxidase 1 (B3PC77; by sequence model); katG2, Catalase-peroxidase 2 (B3PEP6; by sequence model)
- Cereibacter sphaeroides (strain ATCC 17025 / ATH 2.4.3) (Rhodobacter sphaeroides): katG, Catalase-peroxidase (A4WXS6; by sequence model)
- Chaetomium globosum (strain ATCC 6205 / CBS 148.51 / DSM 1962 / NBRC 6347 / NRRL 1970) (Soil fungus): katG, Catalase-peroxidase (Q2H7U1; by sequence model)
- Chelativorans sp. (strain BNC1): katG, Catalase-peroxidase (Q11KP9; by sequence model)
- Chlorobium chlorochromatii (strain CaD3): katG, Catalase-peroxidase (Q3ATL6; by sequence model)
- Chlorobium limicola (strain DSM 245 / NBRC 103803 / 6330): katG, Catalase-peroxidase (B3EEA0; by sequence model)
- Chlorobium phaeobacteroides (strain BS1): katG, Catalase-peroxidase (B3EKE9; by sequence model)
- Chlorobium phaeobacteroides (strain DSM 266 / SMG 266 / 2430): katG, Catalase-peroxidase (A1BEI1; by sequence model)
- Christiangramia forsetii (strain DSM 17595 / CGMCC 1.15422 / KT0803) (Gramella forsetii): katG, Catalase-peroxidase (A0LZM9; by sequence model)
- Chromohalobacter israelensis (strain ATCC BAA-138 / DSM 3043 / CIP 106854 / NCIMB 13768 / 1H11) (Chromohalobacter salexigens): katG, Catalase-peroxidase (Q1R185; by sequence model)
- Citrobacter koseri (strain ATCC BAA-895 / CDC 4225-83 / SGSC4696): katG, Catalase-peroxidase (A8AKX8; by sequence model)
- Clostridium acetobutylicum (strain ATCC 824 / DSM 792 / JCM 1419 / IAM 19013 / LMG 5710 / NBRC 13948 / NRRL B-527 / VKM B-1787 / 2291 / W): CA_C2800, Probable manganese catalase (Q97FE0; by similarity)
- Clostridium botulinum (strain Alaska E43 / Type E3): katG, Catalase-peroxidase (B2V515; by sequence model)
- Clostridium botulinum (strain Eklund 17B / Type B): katG, Catalase-peroxidase (B2TJE9; by sequence model)
- Colwellia psychrerythraea (strain 34H / ATCC BAA-681) (Vibrio psychroerythus): katG, Catalase-peroxidase (Q486C8; by sequence model)
- Cronobacter sakazakii (strain ATCC BAA-894) (Enterobacter sakazakii): katG, Catalase-peroxidase (A7MJS4; by sequence model)
- Cucurbita pepo (Vegetable marrow) (Summer squash): CAT1, Catalase isozyme 1 (P48350; by sequence model); CAT2, Catalase isozyme 2 (P48351; by sequence model); CAT3, Catalase isozyme 3 (P48352; by sequence model)
- Cupriavidus metallidurans (strain ATCC 43123 / DSM 2839 / NBRC 102507 / CH34) (Ralstonia metallidurans): katG, Catalase-peroxidase (Q1LC96; by sequence model)
- Cupriavidus necator (strain ATCC 17699 / DSM 428 / KCTC 22496 / NCIMB 10442 / H16 / Stanier 337) (Ralstonia eutropha): katG, Catalase-peroxidase (Q0K815; by sequence model)
- Cupriavidus pinatubonensis (strain JMP 134 / LMG 1197) (Cupriavidus necator (strain JMP 134)): katG2, Catalase-peroxidase 2 (Q470S7; by sequence model); katG1, Catalase-peroxidase 1 (Q471D2; by sequence model)
- Danio rerio (Zebrafish) (Brachydanio rerio): cat, Catalase (Q9PT92; by sequence model)
- Dechloromonas aromatica (strain RCB): katG, Catalase-peroxidase (Q479B7; by sequence model)
- Deinococcus radiodurans (strain ATCC 13939 / DSM 20539 / JCM 16871 / CCUG 27074 / LMG 4051 / NBRC 15346 / NCIMB 9279 / VKM B-1422 / R1): katA, Catalase (Q59337)
- Desulfatibacillum aliphaticivorans: katG, Catalase-peroxidase (B8FDS1; by sequence model)
- Desulfitobacterium hafniense (strain Y51): katG, Catalase-peroxidase (Q24YU1; by sequence model)
- Desulfosudis oleivorans (strain DSM 6200 / JCM 39069 / Hxd3) (Desulfococcus oleovorans): katG, Catalase-peroxidase (A9A0F0; by sequence model)
- Dinoroseobacter shibae (strain DSM 16493 / NCIMB 14021 / DFL 12): katG, Catalase-peroxidase (A8LTG4; by sequence model)
- Drosophila melanogaster (Fruit fly): Cat, Catalase (P17336; by sequence model)
- Ectopseudomonas mendocina (strain ymp) (Pseudomonas mendocina): katG, Catalase-peroxidase (A4XZ62; by sequence model)
- Edwardsiella tarda: katG, Catalase-peroxidase (Q4G4B1; by sequence model)
- Enterobacter sp. (strain 638): katG, Catalase-peroxidase (A4WG57; by sequence model)
- Erwinia tasmaniensis (strain DSM 17950 / CFBP 7177 / CIP 109463 / NCPPB 4357 / Et1/99): katG, Catalase-peroxidase (B2VFG0; by sequence model)
- Erythrobacter litoralis (strain HTCC2594): katG, Catalase-peroxidase (Q2N806; by sequence model)
- Escherichia coli: katG, Catalase-peroxidase (P0C8F0; by sequence model)
- Escherichia coli (strain ATCC 8739 / DSM 1576 / NBRC 3972 / NCIMB 8545 / WDCM 00012 / Crooks): katG, Catalase-peroxidase (B1IVD5; by sequence model)
- Escherichia coli (strain K12 / DH10B): katG, Catalase-peroxidase (B1XBA8; by sequence model)
- Escherichia coli (strain K12): katG, Catalase-peroxidase (P13029; by sequence model); katE, Catalase HPII (P21179; by sequence model)
- Escherichia coli (strain SMS-3-5 / SECEC): katG, Catalase-peroxidase (B1LNQ3; by sequence model)
- Escherichia coli (strain UTI89 / UPEC): katG, Catalase-peroxidase (Q1R3X0; by sequence model)
- Escherichia coli O139:H28 (strain E24377A / ETEC): katG, Catalase-peroxidase (A7ZUG1; by sequence model)
- Escherichia coli O157:H7: katG1, Catalase-peroxidase 1 (Q7A978; by sequence model); katG2, Catalase-peroxidase 2 (Q7BSW8; by sequence model)
- Escherichia coli O1:K1 / APEC: katG, Catalase-peroxidase (A1AIC1; by sequence model)
- Escherichia coli O6:H1 (strain CFT073 / ATCC 700928 / UPEC): katG, Catalase-peroxidase (Q8FBA9; by sequence model)
- Escherichia coli O6:K15:H31 (strain 536 / UPEC): katG, Catalase-peroxidase (Q0TAB7; by sequence model)
- Escherichia coli O9:H4 (strain HS): katG, Catalase-peroxidase (A8A750; by sequence model)
- Flavobacterium johnsoniae (strain ATCC 17061 / DSM 2064 / JCM 8514 / BCRC 14874 / CCUG 350202 / NBRC 14942 / NCIMB 11054 / UW101) (Cytophaga johnsonae): katG, Catalase-peroxidase (A5FD11; by sequence model)
- Flavobacterium psychrophilum (strain ATCC 49511 / DSM 21280 / CIP 103535 / JIP02/86): katG, Catalase-peroxidase (A6H0C4; by sequence model)
- Francisella philomiragia subsp. philomiragia (strain ATCC 25017 / CCUG 19701 / FSC 153 / O#319-036): katG, Catalase-peroxidase (B0TYQ6; by sequence model)
- Francisella tularensis subsp. holarctica (strain FTNF002-00 / FTA): katG, Catalase-peroxidase (A7NDL0; by sequence model)
- Francisella tularensis subsp. holarctica (strain LVS): katG, Catalase-peroxidase (Q2A298; by sequence model)
- Francisella tularensis subsp. holarctica (strain OSU18): katG, Catalase-peroxidase (Q0BKW5; by sequence model)
- Francisella tularensis subsp. mediasiatica (strain FSC147): katG, Catalase-peroxidase (B2SDI5; by sequence model)
- Francisella tularensis subsp. novicida (strain ATCC 15482 / CCUG 33449 / U112): katG, Catalase-peroxidase (A0Q5L1; by sequence model)
- Francisella tularensis subsp. tularensis (strain FSC 198): katG, Catalase-peroxidase (Q14IA9; by sequence model)
- Francisella tularensis subsp. tularensis (strain SCHU S4 / Schu 4): katG, Catalase-peroxidase (Q5NGV7; by sequence model)
- Francisella tularensis subsp. tularensis (strain WY96-3418): katG, Catalase-peroxidase (A4IZ86; by sequence model)
- Frankia casuarinae (strain DSM 45818 / CECT 9043 / HFP020203 / CcI3): katG, Catalase-peroxidase (Q2JBP8; by sequence model)
- Geobacillus kaustophilus (strain HTA426): katG, Catalase-peroxidase (Q5KZ91; by sequence model)
- Geobacillus stearothermophilus (Bacillus stearothermophilus): katG, Catalase-peroxidase (P14412; by sequence model)
- Geobacillus thermodenitrificans (strain NG80-2): katG, Catalase-peroxidase (A4INM5; by sequence model)
- Geobacter sp. (strain M21): katG, Catalase-peroxidase (C6DYB7; by sequence model)
- Geobacter sulfurreducens (strain ATCC 51573 / DSM 12127 / PCA): katG, Catalase-peroxidase (Q74BE1; by sequence model)
- Gillisella ampelina (strain ATCC BAA-846 / DSM 112012 / S4) (Agrobacterium vitis): katG, Catalase-peroxidase (B9K0G2; by sequence model)
- Glandirana rugosa (Japanese wrinkled frog) (Rana rugosa): cat, Catalase (Q9PWF7; by sequence model)
- Gloeobacter violaceus (strain ATCC 29082 / PCC 7421): katG, Catalase-peroxidase (Q7NGW6; by sequence model)
- Glycine max (Soybean) (Glycine hispida): CAT3, Catalase-3 (O48560; by sequence model); CAT4, Catalase-4 (O48561; by sequence model); CAT1, Catalase-1/2 (P29756; by sequence model)
- Gossypium hirsutum (Upland cotton) (Gossypium mexicanum): CAT1, Catalase isozyme 1 (P17598; by sequence model); CAT2, Catalase isozyme 2 (P30567; by sequence model)
- Granulibacter bethesdensis (strain ATCC BAA-1260 / CGDNIH1): katG, Catalase-peroxidase (Q0BRH7; by sequence model)
- Haemophilus influenzae (strain ATCC 51907 / DSM 11121 / KW20 / Rd): katA, Catalase (P44390; by sequence model)
- Hahella chejuensis (strain KCTC 2396): katG, Catalase-peroxidase (Q2SHA6; by sequence model)
- Halalkalibacterium halodurans (strain ATCC BAA-125 / DSM 18197 / FERM 7344 / JCM 9153 / C-125) (Bacillus halodurans): katG, Catalase-peroxidase (Q9KEE6; by sequence model)
- Haloarcula marismortui (strain ATCC 43049 / DSM 3752 / JCM 8966 / VKM B-1809) (Halobacterium marismortui): katG2, Catalase-peroxidase 2 (O59651; by sequence model); katG1, Catalase-peroxidase 1 (Q5V0S5; by sequence model)
- Halobacterium salinarum (strain ATCC 29341 / DSM 671 / R1): katG, Catalase-peroxidase (B0R9V8; by sequence model)
- Halobacterium salinarum (strain ATCC 700922 / JCM 11081 / NRC-1) (Halobacterium halobium): katG, Catalase-peroxidase (O73955; by sequence model)
- Halorhodospira halophila (strain DSM 244 / SL1) (Ectothiorhodospira halophila (strain DSM 244 / SL1)): katG, Catalase-peroxidase (A1WUH1; by sequence model)
- Helianthus annuus (Common sunflower): Catalase (P45739; by sequence model)
- Helicobacter pylori (strain ATCC 700392 / 26695) (Campylobacter pylori): katA, Catalase (P77872; by sequence model)
- Helicobacter pylori (strain J99 / ATCC 700824) (Campylobacter pylori J99): katA, Catalase (Q9ZKX5; by sequence model)
- Herbaspirillum seropedicae: katG, Catalase-peroxidase (A2RPW9; by sequence model)
- Herbaspirillum seropedicae (strain SmR1): katG, Catalase-peroxidase (D8INT8)
- Hordeum vulgare (Barley): CAT1, Catalase isozyme 1 (P55307; by sequence model); CAT2, Catalase isozyme 2 (P55308; by sequence model)
- Hyphomonas neptunium (strain ATCC 15444): katG, Catalase-peroxidase (Q0C0D1; by sequence model)
- Idiomarina loihiensis (strain ATCC BAA-735 / DSM 15497 / L2-TR): katG2, Catalase-peroxidase 2 (Q5QWH3; by sequence model); katG1, Catalase-peroxidase 1 (Q5QXC3; by sequence model)
- Ipomoea batatas (Sweet potato) (Convolvulus batatas): Catalase (P07145; by sequence model)
- Jannaschia sp. (strain CCS1): katG, Catalase-peroxidase (Q28S09; by sequence model)
- Janthinobacterium sp. (strain Marseille) (Minibacterium massiliensis): katG, Catalase-peroxidase (A6SY97; by sequence model)
- Klebsiella pneumoniae subsp. pneumoniae (strain ATCC 700721 / MGH 78578): katG, Catalase-peroxidase (A6T9H9; by sequence model)
- Koribacter versatilis (strain Ellin345): katG, Catalase-peroxidase (Q1IRZ2; by sequence model)
- Latilactobacillus sakei (Lactobacillus sakei): katA, Catalase (P30265; by sequence model)
- Legionella pneumophila: katG2, Catalase-peroxidase 2 (Q9WXB9; by sequence model); katG1, Catalase-peroxidase 1 (Q9ZGM4; by sequence model)
- Legionella pneumophila (strain Corby): katG2, Catalase-peroxidase 2 (A5IA67; by sequence model); katG1, Catalase-peroxidase 1 (A5IF70; by sequence model)
- Legionella pneumophila (strain Lens): katG1, Catalase-peroxidase 1 (Q5WU58; by sequence model); katG2, Catalase-peroxidase 2 (Q5WZY1; by sequence model)
- Legionella pneumophila (strain Paris): katG1, Catalase-peroxidase 1 (Q5X2D9; by sequence model); katG2, Catalase-peroxidase 2 (Q5X8J8; by sequence model)
- Legionella pneumophila subsp. pneumophila (strain Philadelphia 1 / ATCC 33152 / DSM 7513): katG1, Catalase-peroxidase 1 (Q5ZSX7; by sequence model); katG2, Catalase-peroxidase 2 (Q5ZZ17; by sequence model)
- Leptospira biflexa serovar Patoc (strain Patoc 1 / ATCC 23582 / Paris): katG, Catalase-peroxidase (B0SLJ6; by sequence model)
- Leptospira biflexa serovar Patoc (strain Patoc 1 / Ames): katG, Catalase-peroxidase (B0SD19; by sequence model)
- Leptothrix cholodnii (strain ATCC 51168 / LMG 8142 / SP-6) (Leptothrix discophora (strain SP-6)): katG, Catalase-peroxidase (B1Y7V8; by sequence model)
- Listeria innocua serovar 6a (strain ATCC BAA-680 / CLIP 11262): kat, Catalase (Q926X0; by sequence model)
- Listeria monocytogenes serovar 1/2a (strain ATCC BAA-679 / EGD-e): kat, Catalase (Q8Y3P9; by sequence model)
- Listeria seeligeri: kat, Catalase (P24168; by sequence model)
- Maricaulis maris (strain MCS10) (Caulobacter maris): katG, Catalase-peroxidase (Q0AL71; by sequence model)
- Maridesulfovibrio salexigens (strain ATCC 14822 / DSM 2638 / NCIMB 8403 / VKM B-1763) (Desulfovibrio salexigens): katG, Catalase-peroxidase (C6C1T6; by sequence model)
- Marinobacter nauticus (strain ATCC 700491 / DSM 11845 / VT8) (Marinobacter aquaeolei): katG, Catalase-peroxidase (A1TZH9; by sequence model)
- Marinomonas sp. (strain MWYL1): katG, Catalase-peroxidase (A6VVN4; by sequence model)
- Mesorhizobium japonicum (strain LMG 29417 / CECT 9101 / MAFF 303099) (Mesorhizobium loti (strain MAFF 303099)): katG, Catalase-peroxidase (Q987S0; by sequence model)
- Methanoregula boonei (strain DSM 21154 / JCM 14090 / 6A8): katG, Catalase-peroxidase (A7I6W6; by sequence model)
